Purine nucleotide biosynthesis in Haemophilus influenzae (strain 86-028NP)

Class: Purine metabolism

Regulator: HTH-type transcriptional repressor PurR, gene purR (NTHI1404), UniProt Q4QL70
  Function: Is the main repressor of the genes involved in the de novo synthesis of purine nucleotides, regulating purB, purC, purEK, purF, purHD, purL, purMN and guaBA expression. PurR is allosterically activated to bind its cognate DNA by binding the purine corepressors, hypoxanthine or guanine, thereby effecting transcription repression.
